Type: synthetic organic

Targets:
1. GAL1 receptor [GALR1] (agonist; pKi 4.5; human; PMID 15944006, 15240875)
2. GAL2 receptor [Galr2] (agonist; pKd 5.0; rat; PMID 15240875, 15944002)

Ligand: galmic